MNXR133574: phosphoinositide 5-phosphatase

Reaction: 1,2-Dibutanoyl-sn-glycero-3-phospho-(1'-inositol 3',4',5'-trisphosphate) (MNXM165409) + H2O (WATER) = 1,2-Dibutanoyl-sn-glycero-3-phospho-(1'-inositol 3',4'-bisphosphate) (MNXM165410) + phosphate (MNXM9)
Not balanced or not checked.
Compounds:
- 1,2-Dibutanoyl-sn-glycero-3-phospho-(1'-inositol 3',4',5'-trisphosphate) (MNXM165409; sabiorkM:22963)
- H2O (WATER; mnx:WATER), H2O, charge 0, SMILES [H]O[H]
- 1,2-Dibutanoyl-sn-glycero-3-phospho-(1'-inositol 3',4'-bisphosphate) (MNXM165410; sabiorkM:22964)
- phosphate (MNXM9; chebi:43474), HO4P, charge -2, SMILES [H]OP(=O)([O-])[O-]
EC numbers: 3.1.3.36 (phosphoinositide 5-phosphatase)

The same reaction in each source database:
- SABIO-RK 7952: H2O + 1,2-Dibutanoyl-sn-glycero-3-phospho-(1'-inositol 3',4',5'-trisphosphate) = Phosphate + 1,2-Dibutanoyl-sn-glycero-3-phospho-(1'-inositol 3',4'-bisphosphate)
